MNXR197827: Aliphatic-amine oxidase

Reaction: an aliphatic amine (MNXM1363613) + O2 (MNXM735438) + H2O (WATER) = an aldehyde (MNXM277) + NH4(+) (MNXM729302) + H2O2 (MNXM732620)
Not balanced or not checked.
Compounds:
- an aliphatic amine (MNXM1363613; metacycM:Aliphatic-Amines), CH5N*, charge 1, SMILES [*]C[NH3+]
- O2 (MNXM735438; chebi:15379), O2, charge 0, SMILES O=O
- H2O (WATER; mnx:WATER), H2O, charge 0, SMILES [H]O[H]
- an aldehyde (MNXM277; chebi:17478), CHO*, charge 0, SMILES [*]C=O
- NH4(+) (MNXM729302; chebi:28938), H4N, charge 1, SMILES [H][N+]([H])([H])[H]
- H2O2 (MNXM732620; chebi:16240), H2O2, charge 0, SMILES [H]OO[H]
EC numbers: 1.4.3.21 (primary-amine oxidase)

The same reaction in each source database:
- MetaCyc AMINEOXID-RXN (Aliphatic-amine oxidase): an aliphatic amine + H2O + dioxygen => an aldehyde + ammonium + hydrogen peroxide
